Paper: PMC9506633
Pathway figure: Synthesis of compounds 10a-b
